Role of Bruton’s tyrosine kinase downstream of the B cell receptor
Role of Bruton’s tyrosine kinase in B cells and malignancies. Simar Pal Singh, et al. Mol Cancer. 2018;17:57. PMC5817726, F2

Role of Bruton’s tyrosine kinase downstream of the B cell receptor. Signaling cascade showing important events downstream of B cell receptor (BCR). Antigen engagement by the BCR results in the formation of a micro-signalosome whereby BTK activates four families of non-receptor protein tyrosine kinases that transduce key signaling events including phospholipase Cγ, mitogen-activated protein kinase (MAPK) activation, nuclear factor kappa-light-chain-enhancer of activated B cells (NF-кB) pathway components and activation of the serine/threonine kinase AKT (PKB). In addition, BTK mediated signaling events are regulated by various phosphatases that can be recruited to the cell membrane, following crosslinking of inhibitory receptors, e.g., FcγRIIB that is exclusively expressed on B cells and signals upon immune complex binding. See text for details

Possible Homo sapiens genes, matched automatically to the figure's text: BCR, CD19, LYN, PTEN, SYK, PI3, BTK, PLCG2, PDK1, BCL10, CARD11, RAF1, MALT1, MYC, ELK1
